Pathway figure: Less is more: Nutrient limitation induces cross-talk of nutrient sensing pathways with NAD+ homeostasis and contributes to longevity
Paper: Less is more: Nutrient limitation induces cross-talk of nutrient sensing pathways with NAD+ homeostasis and contributes to longevity. Felicia TSANG, et al. Front Biol (Beijing). 2015 Aug;10(4):333-357. PMC5036586, F3
Automatic matches of the figure's words to Homo sapiens gene names (unchecked): SLC25A33, FGF4, PRKACB, SULT1A1, PRKAR2B, PRKAR2A, CRTC1, PRKAR1A, PRKAR1B, PRKACA, SULT1A2, PRKACG

Caption: NAD+ metabolism produces Nam, which is inhibitory to the activity of Sir2 family proteins as NAD+-dependent protein deacetylases. Also the Sir2 family, Hst1, can repress de novo NAD+synthesis by silencing the expression of BNA genes. TORC1/Sch9/PKA/Pho85 may inhibit NA/NAM salvage via regulating Pnc1. Reduced SPS pathway activity increases PHO pathway activity and also increases PHO8 expression independent of PHO pathway, both leading to increased NR salvage activity. Thus active SPS pathway likely represses PHO activity. Low levels of phosphate activates PHO pathway, leading to concomitant increases in NR salvage activity via phosphatases, Pho8 and Pho5 (not shown), and nucleotidases Sdt1 and Isn1 (not shown). Whereas active Pho85 may activate or inhibit NR salvage activity. When phosphate is plentiful (and PHO pathway is suppressed), PKA helps degrade Pho84 phosphate transporter. When PHO84 is deleted, PHO pathway is activated and NR salvage activity increases. TORC1: target of rapamycin complex 1. Sch9: S6 kinase homolog. PKA: glucose-sensing cyclic AMP-protein kinase A pathway. Pho85: cyclin dependent kinase. Rim15: serine/threonine kinase. Msn2/4: zinc finger STRE (stress response element; AGGGG) binding transcription factors. Pnc1: nicotinamide deamidase. SPS: Ssy1-Ptr3-Ssy5 amino acid sensing pathway. Stp1/2: SPS pathway transcription factors. Pho2/4: PHO pathway transcription factors. Pho8: vacuolar phosphatase. Sdt1: cytoplasmic nucleotidase. Pho84: plasma membrane phosphate transporter. de novo: pathway of NaMN synthesis from tryptophan. NaMN: nicotinic acid mononucleotide. NaAD: nicotinic acid adenine dinucleotide. NAD+: nicotinamide adenine dinucleotide. Nam: nicotinamide. NA: nicotinic acid. NR: nicotinamide riboside. NMN: nicotinamide mononucleotide. Sir2 Family: Sir2, Hst1, Hst2, Hst3, Hst4.
